# Tumor necrosis factor (gene TNF, UniProt P01375, HMDBP02070, locus 6p21.3); also called Cachectin, TNF-a, TNF-alpha, Tumor necrosis factor ligand superfamily member 2, Tumor necrosis factor, membrane form, Tumor necrosis factor, soluble form

Organism: Homo sapiens
Type: enzyme
Location: Tumor necrosis factor; soluble form:Secreted
General function: Involved in tumor necrosis factor receptor binding
Specific function: Cytokine that binds to TNFRSF1A/TNFR1 and TNFRSF1B/TNFBR. It is mainly secreted by macrophages and can induce cell death of certain tumor cell lines. It is potent pyrogen causing fever by direct action or by stimulation of interleukin-1 secretion and is implicated in the induction of cachexia, Under certain conditions it can stimulate cell proliferation and induce cell differentiation
Domains: TNF (PF00229)

## Pathways
Fc Epsilon Receptor I Signaling in Mast Cells (SMP00358)

## Associated metabolites
Butyric acid (PMID 16142751); Glucosamine; Simvastatin; Atorvastatin; Chloroquine (PMID 16418198, 16670522, 16761500, 16870179, 17456179); cis,trans-5'-Hydroxythalidomide (PMID 12046682, 12102294, 12105857, 12113124, 12167383, 11752352); Clenbuterol (PMID 10071758, 11193379, 15021963, 16261833, 17139543); Pranlukast (PMID 12801315, 12801316, 17430359); Amrinone (PMID 10075051, 10444479, 11805217, 11969359, 1611705); Isopropyl alcohol (PMID 10592235); Ethyl pyruvate

## Gene Ontology
Component: cell part; membrane
Function: protein binding; receptor binding; binding; tumor necrosis factor receptor binding; tumor necrosis factor receptor superfamily binding; cytokine receptor binding
Process: immune response; immune system process

## References
PMID 15489334, PMID 14656967, PMID 10202016, PMID 3555974, PMID 6392892, PMID 3883195, PMID 2995927, PMID 3856324, PMID 3932069, PMID 8499947, PMID 8631363, PMID 8597870, PMID 10205166, PMID 2009860, PMID 1402651, PMID 9034191, PMID 2922050, PMID 1964681, PMID 2551905, PMID 9488135, PMID 9442056, PMID 12746914, PMID 12915457